# CUL1+SKP1+SKP2
Organism: Homo sapiens
Identifier: complex of P63208_Q13309_Q13616

Regulation collected from pathway and interaction resources:
1. CDC34 (Ubiquitin-conjugating enzyme E2 R1) activates CUL1+SKP1+SKP2 [SIGNOR; PMID 25425648]

Intercellular roles and location: intracellular